cryaba (ZFIN:ZDB-GENE-991119-2)
GO-CAM causal activity model. Organism: Danio rerio.

Annotated activities:
- cryaba acts causally upstream of or within heart contraction [mutant phenotype: PMID 25866181]
- cryaba acts causally upstream of or within myofibril assembly [mutant phenotype: PMID 25866181]
- cryaba acts causally upstream of or within locomotory behavior [mutant phenotype: PMID 25866181]
- cryaba acts causally upstream of or within skeletal muscle tissue development [mutant phenotype: PMID 25866181]
- cryaba has unfolded protein holdase activity [direct assay: PMID 15692462]
Other statements:
- cryaba (located in plasma membrane) [direct assay: PMID 18406404]